TACR2
Type: protein
Organism: Homo sapiens
Identifier: P21452
Protein name: Substance-K receptor

Curated causal relations that act on it:
1. TAC1 (Protachykinin-1) up-regulates TACR2 by binding.
  Evidence (PMID 8925404; Homo sapiens): The mammalian tachykinins include substance p, neurokinin a and neurokinin b, which exert their effects by binding to specific receptors. These tachykinin receptors are divided into three types, designated nk1, nk2 and nk3, respectively. The interaction of tachykinin with its receptor activates gq, which in turn activates phospholipase c to break down phosphatidyl inositol bisphosphate into inositol trisphosphate (ip3) and diacylglycerol (dag).
2. Neurokinin A (small molecule) up-regulates the activity of TACR2 by chemical activation.
  Evidence (PMID 31160049; Homo sapiens, HEK-293A cell; Ligand-GPCR dataset): Here we systematically quantified ligand-induced interactions between 148 GPCRs and all 11 unique G alpha subunit C-termini. For each receptor, we probed chimeric G alpha subunit activation via a transforming growth factor-alpha (TGF alpha) shedding response in HEK293 cells lacking endogenous Gq/11- and G12/13- signaling.   We defined positive coupling if any member of the subfamily scored LogRAi ≥ -1 and negative coupling if all of the members scored LogRAi < -1 (Figure 3A-B). ROC analysis gives AUC = 0.78 (Figure S4A) when considering high-confidence known coupling data and suggested a threshold of LogRAi ≥ -1.0 for defining true couplings.   The score associated to this interaction has a LogRAi ≥ -1.0.